Altered metabolism in aging myeloid cells
Interplay between Peripheral and Central Nervous System Myeloid Cells during Aging: Impact for Lade-Life Depression and Alzheimer’s Disease. Aline Silva de Miranda, et al. Neuroimmunomodulation. 2026;33(1). PMC13008397, F4

Altered metabolism in aging myeloid cells. Changes in metabolism toward a bioenergetically deficient state are found in aging microglia and macrophages. Increased PGE2-EP2 signaling in myeloid cells promotes phosphatidylinositol 3-kinase/protein kinase B (PI3K/AKT) signaling pathway activation, resulting in glycogen synthase 1 (GYS1) activation. This results in the sequestration of glucose into glycogen, leading to decreases in glucose flux, adenosine triphosphate (ATP) levels, and mitochondrial dysfunction. Disruption of oxidative phosphorylation (OxPhos) due to mitochondrial dysfunction leads to energy depletion and accumulation of succinate. Succinate is known to stabilize the transcription factor HIF1a, which promotes transcription of pro-inflammatory genes. All together these events contribute to release of inflammatory cytokines and reactive oxygen species (ROS) and neuronal damage, which have been implicated in age-associated neuropsychiatric conditions like Alzheimer’s disease (AD) and late-life depression (LLD). EP2, prostaglandin E2 receptor EP2 subtype; ROS, reactive oxygen species; PGE2, prostaglandin E2. Created with BioRender.com

Text mining of the figure suggests these Homo sapiens genes: PTGER2, SPAG11B, PIK3CA, PIK3CB, PIK3CD, PIK3CG, PIK3R3, PIK3R4, PIK3R5, PIK3R6, PIK3R1, PIK3R2, GYS1, ATP8A2, IL6, TNF, IL1A, IL1B, HIF1A
